MNXR186653: reaction in the MetaNetX namespace

Reaction: UDP + 2R-3R-Flavan-3-O-glucosides = UDP-alpha-D-glucose + CPD-10414
Not balanced or not checked.
Compounds:
- UDP (MNXM1102128; chebi:58223), C9H11N2O12P2, charge -3, SMILES O=C1C=CN([C@@H]2O[C@H](COP(=O)([O-])OP(=O)([O-])[O-])[C@@H](O)[C@H]2O)C(=O)N1
- 2R-3R-Flavan-3-O-glucosides (MNXM744262; seedM:cpd36581), C21H16O8*8, charge 0, SMILES [*]C1=C([*])C([*])=C2O[C@H](C3=C([*])C([*])=C([*])C(O[C@@H]4O[C@H](CO)[C@@H](O)[C@H](O)[C@H]4O)=C3[*])[C@H](O)CC2=C1[*]
- UDP-alpha-D-glucose (MNXM1364019; chebi:58885), C15H22N2O17P2, charge -2, SMILES O=C1C=CN([C@@H]2O[C@H](COP(=O)([O-])OP(=O)([O-])O[C@H]3O[C@H](CO)[C@@H](O)[C@H](O)[C@H]3O)[C@@H](O)[C@H]2O)C(=O)N1
- CPD-10414 (MNXM729120; seedM:cpd22673), C15H5O2*9, charge 0, SMILES [*]C1=C([*])C([*])=C([C@H]2OC3=C([*])C([*])=C([*])C([*])=C3C[C@H]2O)C([*])=C1[*]
EC numbers: 2.4.1.M12

The same reaction in each source database:
- ModelSEED rxn46039: UDP-glucose + CPD-10414 = UDP + H+ + 2R-3R-Flavan-3-O-glucosides
